Pathway figure: Cartoon showing a cell with the pathways related to NFKB and p53
Paper: P-Glycoprotein: One Mechanism, Many Tasks and the Consequences for Pharmacotherapy of Cancers. Anna Seelig. Front Oncol. 2020;10:576559. PMC7649427, Figure 5
Automatic matches of the figure's words to Homo sapiens gene names (unchecked): MAPK14, MAPK3, MAPK8, MAPK11, MAPK13, MAPK12, MAPK1, MAPK9, MAPK10, PPM1D, NFKB1, NFKB2, REL, RELA, RELB, TP53

Caption: A cartoon showing a cell with the pathways related to NF-κB and p53. The mitogen activated protein kinase (MAPK) signaling pathways up-regulate the expression of Pgp via NF-κB and protect it from degradation. NF-κB can directly bind to the MDR promotor. The p38 MAPK pathway mediates cell death, cell differentiation and cell cycle checkpoints. It is activated in response to oxidative stress, cytokines and DNA damage. p38 MAPK is primarily located the cytoplasm, but upon stimuli that induce DNA double strand breaks it enters the nucleus. The p53 protein is involved in cell cycle control, apoptosis, and lipid catabolism.
